Caption: A single branched pathway result for tryptophan, demonstrates how branching schemes can become quite complicated. The bold edges indicate the initial seed pathway, the normal solid lines are the branches attached in the first stage of the algorithm and the dotted line is a final branch added after the initial branches were attached. Compound nodes are ovals, mapping nodes are boxes and reactions are diamonds. The numbers are to assist the reader in following the pathway, as the figure is split into half to fit on the page.
Paper: Finding metabolic pathways using atom tracking. Allison P. Heath, et al. Bioinformatics. 2010 Jun 15;26(12):1548-1555. PMC2881407, F4
Pathway figure: A single branched pathway result for tryptophan, demonstrates how branching schemes can become quite complicated
